Curated chemical-gene interactions, Comparative Toxicogenomics Database
Organism: organism not stated

The compound results in increased activity of protein:
- EGFR (PMID 22573732)

Compound: Flurandrenolone (MeSH D005478)
